Microbial subversion of neutrophil function leads to periodontal inflammation
Neutrophil homeostasis and inflammation: novel paradigms from studying periodontitis. George Hajishengallis, et al. J Leukoc Biol. 2015 Oct;98(4):539-548. PMC4569046, F5

P. gingivalis can manipulate C5aR signaling in neutrophils by means of enzymes (HRgpA and RgpB gingipains) that have C5 convertase-like activity and generate high local concentrations of the C5a ligand. Therefore, the bacterium can coactivate C5aR and TLR2 in neutrophils, and the resulting cross-talk leads to E3 ubiquitin ligase Smurf1-dependent ubiquitination and proteasomal degradation of MyD88, thereby inhibiting a host-protective antimicrobial pathway. Moreover, the C5aR–TLR2 cross-talk activates PI3K, which prevents phagocytosis through inhibition of RhoA and actin polymerization, while promoting an inflammatory response. In contrast to MyD88, Mal is a component of the subversive pathway, acting upstream of PI3K. The integrated, subversive strategy provides "bystander" protection to otherwise susceptible bacterial species and promotes dysbiotic inflammation in vivo; from reference [] with permission. HRgpA, high molecular mass arginine-specific gingipain A; Pg, P. gingivalis; P.RgpB, arginine-specific gingipain B.

Text mining of the figure suggests these Homo sapiens genes: C5, TLR2, TLR1, SMURF1, MYD88, MAL, RHOA
